A drug

Properties
- Formula: C19H23NO2
- Exact mass: 297.1729
- Mol weight: 297.39

Efficacy
- Analgesic, Anti-inflammatory, COX inhibitor

Targets
- PTGS1 (COX1)
- PTGS2 (COX2)

Pathways of the targets
- Arachidonic acid metabolism (hsa00590)

Metabolism
- Enzyme: CYP2C9

Class
- Anti-inflammatory
- DG01504  Nonsteroidal anti-inflammatory drug (NSAID)
- DG01908  Anti-inflammatory drug, propionic acid derivative
- Dermatological agent
- DG03243  Atopic dermatitis agent
- Metabolizing enzyme substrate
- DG01642  CYP2C9 substrate

The drug described above: Ibuprofen piconol (JP19/USAN)
KEGG drug D01122
Also called: Staderm (TN)

Classification
- Anatomical Therapeutic Chemical (ATC) classification > C CARDIOVASCULAR SYSTEM > C01 CARDIAC THERAPY > C01E OTHER CARDIAC PREPARATIONS > C01EB Other cardiac preparations > C01EB16 Ibuprofen
- Anatomical Therapeutic Chemical (ATC) classification > G GENITO URINARY SYSTEM AND SEX HORMONES > G02 OTHER GYNECOLOGICALS > G02C OTHER GYNECOLOGICALS > G02CC Antiinflammatory products for vaginal administration > G02CC01 Ibuprofen
- Anatomical Therapeutic Chemical (ATC) classification > M MUSCULO-SKELETAL SYSTEM > M01 ANTIINFLAMMATORY AND ANTIRHEUMATIC PRODUCTS > M01A ANTIINFLAMMATORY AND ANTIRHEUMATIC PRODUCTS, NON-STEROIDS > M01AE Propionic acid derivatives > M01AE01 Ibuprofen
- Anatomical Therapeutic Chemical (ATC) classification > M MUSCULO-SKELETAL SYSTEM > M02 TOPICAL PRODUCTS FOR JOINT AND MUSCULAR PAIN > M02A TOPICAL PRODUCTS FOR JOINT AND MUSCULAR PAIN > M02AA Antiinflammatory preparations, non-steroids for topical use > M02AA13 Ibuprofen
- Anatomical Therapeutic Chemical (ATC) classification > R RESPIRATORY SYSTEM > R02 THROAT PREPARATIONS > R02A THROAT PREPARATIONS > R02AX Other throat preparations > R02AX02 Ibuprofen
- USP drug classification > Analgesics > Nonsteroidal Anti-inflammatory Drugs > Ibuprofen
- Therapeutic category of drugs in Japan > 2  Agents affecting individual organs > 26  Epidermides > 264  Analgesics, anti-itchings, astringents, anti-inflammatory agents > 2649  Others
- Classification of Japanese OTC drugs > Agents for integumentary system > 56 Purulent skin remedies
- Risk category of Japanese OTC drugs > Second-class OTC drugs > Inorganic and organic chemicals > Ibuprofen piconol
- Drug groups > Anti-inflammatory > DG01504  Nonsteroidal anti-inflammatory drug (NSAID) > DG01908  Anti-inflammatory drug, propionic acid derivative > DG00245  Ibuprofen
- Drug groups > Dermatological agent > DG03243  Atopic dermatitis agent
- Drug groups > Metabolizing enzyme substrate > DG01642  CYP2C9 substrate > DG00245  Ibuprofen
- Drug classes > Anti-inflammatory > DG01504  Nonsteroidal anti-inflammatory drug (NSAID)
- Drug classes > Dermatological agent > DG03243  Atopic dermatitis agent
- Target-based classification of drugs > Enzymes > Oxidoreductases (EC1) > Prostaglandin synthase > PTGS1 (COX1)
- Target-based classification of drugs > Enzymes > Oxidoreductases (EC1) > Prostaglandin synthase > PTGS2 (COX2)
- Drugs listed in the Japanese Pharmacopoeia > Chemicals
- Drug metabolizing enzymes and transporters [br08309.html] > Drug metabolizing enzymes
- Prodrugs [br08324.html]
- Rx-to-OTC switch list in Japan [br08314.html]

Comment
- Propionic acid derivative
- Active form of prodrug: Ibuprofen
- Therapeutic category: 2649
- ATC code: C01EB16 G02CC01 M01AE01 M02AA13 R02AX02
- Chemical structure group: DG00245
- Product (DG00245): D00126<JP/US> D01122<JP> D06606<JP/US>

Cross-references
- CAS: 112017-99-9
- PubChem: 7848185
- ChEBI: 31685
- LigandBox: D01122
